Lithium Chloride
Drosophila melanogaster, Comparative Toxicogenomics Database, MeSH D018021

Lithium Chloride results in increased expression of mRNA:
- Arc1, Bin1, Cyp309a1, GstD2, Lsp1gamma, Nmdmc (PMID 19410610)
